Pathway figure: Functionally characterized miRNAs in relation to disease resistance
Paper: MicroRNAs in Rice Innate Immunity. Patricia Baldrich, et al. Rice (N Y). 2016;9:6. PMC4761359, F1
Text mining of the figure suggests these Homo sapiens genes: SERPINB6, TES, FBXW7, TGFBI

Caption: Functionally characterized miRNAs in relation to disease resistance. Most of the indicated miRNAs have been characterized in Arabidopsis plants infected with Pseudomonas syringae. Dicer-like proteins (DCLs) process double-stranded RNAs or single-stranded RNAs with hairpin structures, giving rise to mature sRNAs which are loaded into Argonaute (AGO)-containing RNA induced silencing complexes (RISCs) to induce gene silencing of their complementary targets. The RNA silencing-based antiviral defence involves the production of virus-derived sRNAs (vsiRNAs) by DCL activities that drive degradation of viral RNA in a sequence-specific manner. In addition to post-transcriptional gene silencing (PTGS)-based regulation, a role for RNA-directed DNA methylation (RdDM) in plant disease has emerged. Two miRNAs, miR162 and miR168, are involved in the regulation of the miRNA pathway itself by guiding cleavage of DCL1 and AGO1 mRNAs, respectively. In rice, the involvement of miR160, miR398 and miR7695 (in bold) in PTI responses is documented (Campo et al. ; Li et al. ). miR160 targets Auxin Response Factors (ARFs) whereas miR398 targets Cu/Zn superoxide dismutase genes. MiR7695 targets an alternatively spliced transcript of the Natural resistance-associated macrophage protein 6 (Nramp6) gene from rice. In the case of miR393, the two sRNAs of the duplex are functional during pathogen infection (miR393 targets TIR1, whereas miR393* regulates MEM12, a Golgi-localised SNARE protein that modulates exocytosis of antimicrobial PR1 proteins in Arabidopsis (Zhang et al. 2011). ETI, Effector-Triggered Immunity; PAMPs, Pathogen-associated molecular pattern; PRR, Pattern recognition receptor; PTI, PAMP-Triggered Immunity; TTSS, Type three secretion system; RDR, RNA-dependent RNA polymerase; sRNA, small RNA; TEs, Transposable elements; ROS, Reactive oxygen species; CDS, Copper/Zinc superoxide dismutase
